# glycyrrhetaldehyde,[reduced NADPH---hemoprotein reductase]:oxygen oxidoreductase (30-hydroxylating)
KEGG reaction R10315

[Equation]
Glycyrrhetaldehyde + Oxygen + [Reduced NADPH---hemoprotein reductase] <=> Glycyrrhetinate + [Oxidized NADPH---hemoprotein reductase] + H2O

[Compounds]
H2O (C00001, H2O)
Oxygen (C00007, O2)
Glycyrrhetinate (C02283, C30H46O4)
[Reduced NADPH---hemoprotein reductase] (C03024)
[Oxidized NADPH---hemoprotein reductase] (C03161)
Glycyrrhetaldehyde (C20511, C30H46O3)

[Substrate-product pairs]
Glycyrrhetinate / Glycyrrhetaldehyde (RC01563)

[Enzymes]
11-oxo-beta-amyrin 30-oxidase (EC 1.14.14.115)
Transferred to (EC 1.14.13.173)

[Comment]
the last step of three-step reaction (see R10316, R10313+R10314+R10315)

[Cross-references]
RHEA: 35514
